MNXR171270: histidine racemase

Reaction: L-histidine = D-histidine
Mass and charge balanced.
Compounds:
- L-histidine (MNXM1107769; chebi:57595), C6H9N3O2, charge 0, SMILES [NH3+][C@@H](CC1=CNC=N1)C(=O)[O-]
- D-histidine (MNXM1108519; chebi:142967), C6H9N3O2, charge 0, SMILES [NH3+][C@H](CC1=CNC=N1)C(=O)[O-]
EC numbers: 5.1.1.10 (amino-acid racemase); 5.1.1.24 (histidine racemase); 5.1.1.f

The same reaction in each source database:
- KEGG R12313 (histidine racemase): L-Histidine <=> D-Histidine
- MetaCyc RXN-19818: L-histidine <=> D-histidine
- Rhea 59188: L-histidine = D-histidine
- ModelSEED rxn44730: L-Histidine = D-Histidine
